EC 3.4.21.59: Tryptase (BRENDA) (part 5 of 5)
Reaction: Preferential cleavage: Arg-/-, Lys-/-, but with additional information restricted specificity than trypsin

Sperr, W.R.; El-Samahi, A.; Kundi, M.; Girschikofsky, M.; Winkler, S.; Lutz, D.; Endler, G.; Rumpold, H.; Agis, H.; Sillaber, C.; Jaeger, U.; Valent, P. Elevated tryptase levels selectively cluster in myeloid neoplasms: a novel diagnostic approach and screen marker in clinical haematology (2009), Eur. J. Clin. Invest., 39, 914-923.
Organisms: Homo sapiens
Expression: up-regulated (elevated tryptase levels are found to cluster in patients with myeloid neoplasms, including chronic myeloid leukaemia, chronic myelomonocytic leukaemia, myelodysplastic syndromes, acute myeloid leukaemia, and mastocytosis)
Source tissue: serum
Application: medicine (tryptase is a diagnostic marker of myeloid neoplasms and a useful test in clinical haematology)

Lee, S.H.; Lee, J.H.; Lee, J.H.; Kim, D.K. Involvement of MITF-A, an alternative isoform of mi transcription factor, on the expression of tryptase gene in human mast cells (2010), Exp. Mol. Med., 42, 366-375.
Organisms: Homo sapiens
Expression: microphthalmia-associated transcription factor plays a role in regulating the transcription of tryptase gene in human mast cells; up-regulated (the transcriptional activity of tryptase gene is specifically higher in HMC-1 cells compared to the tryptase-negative cells)
Source tissue: HMC-1 cell; mast cell
Names used: Mast cell tryptase; tryptase-beta1 (isoform)

Reimer, J.M.; Samollow, P.B.; Hellman, L. High degree of conservation of the multigene tryptase locus over the past 150-200 million years of mammalian evolution (2010), Immunogenetics, 62, 369-382.
Organisms: Canis lupus familiaris, Equus caballus, Homo sapiens, Meriones unguiculatus, Mus musculus, Ovis aries
Protein: P15944 [Canis lupus familiaris]; mtc1 (Q7YS62) [Equus caballus]; TPSB2 (P20231), TPSAB1 (Q15661) [Homo sapiens]; P50342 [Meriones unguiculatus]; Q9XSM1, Q9XSM2 [Ovis aries]
Names used: group 2 tryptase [Mus musculus, Equus caballus, Homo sapiens, Canis lupus familiaris, Meriones unguiculatus, Ovis aries]; Mast cell tryptase [Mus musculus, Equus caballus, Homo sapiens, Canis lupus familiaris, Meriones unguiculatus, Ovis aries]; tryptase alpha-1 (isoform) [Homo sapiens]; tryptase beta-1 (isoform) [Homo sapiens]; tryptase beta-2 (isoform) [Homo sapiens]; tryptase-2 [Ovis aries]

Bargagli, E.; Mazzi, A.; Mezzasalma, F.; Perrone, A.; Olivieri, C.; Prasse, A.; Bianchi, N.; Pieroni, M.G.; Rottoli, P. The analysis of tryptase in serum of sarcoidosis patients (2009), Inflammation, 32, 310-314.
Organisms: Homo sapiens
Expression: up-regulated (significantly higher concentrations of tryptase are found in peripheral blood of sarcoidosis patients than controls, patients with progressive disease show the highest tryptase concentrations in serum)
Source tissue: mast cell; serum
Application: medicine (tryptase may represent a marker of sarcoidosis severity)
Names used: Mast cell tryptase

Simon, M.R.; Jan, M.; Yee, J.; Nori, U.S.; Hu, J.; Akin, C.; Schwartz, L.B. Tryptase is not cleared by the kidneys into the urine (2010), Int. Arch. Allergy Immunol., 152, 28-31.
Organisms: Homo sapiens
Source tissue: blood; lung; urine (tryptase is not cleared by the kidneys into the urine)
Names used: alpha-tryptase; beta-tryptase; Mast cell tryptase

Ranieri, G.; Ammendola, M.; Patruno, R.; Celano, G.; Zito, F.A.; Montemurro, S.; Rella, A.; Di Lecce, V.; Gadaleta, C.D.; Battista De Sarro, G.; Ribatti, D. Tryptase-positive mast cells correlate with angiogenesis in early breast cancer patients (2009), Int. J. Oncol., 35, 115-120.
Organisms: Homo sapiens
Inhibitors (-): gabexate mesilate; nafamostat mesilate
Function: physiological function (tryptase-positive mast cells play a role in breast cancer angiogenesis)
Source tissue: mast cell

Trivedi, N.N.; Tamraz, B.; Chu, C.; Kwok, P.Y.; Caughey, G.H. Human subjects are protected from mast cell tryptase deficiency despite frequent inheritance of loss-of-function mutations (2009), J. Allergy Clin. Immunol., 124, 1099-105.
Organisms: Homo sapiens
Protein: TPSB2 (P20231), TPSAB1 (Q15661)
Source tissue: HMC-1 cell; LAD-2 cell
Variants: G215D (the mutation distorts the substrate binding site and limits peptidase activity); dysfunctional tryptase alleles are always coinherited with functional alleles
Names used: alpha tryptase; Mast cell tryptase; tryptase beta-2

Kaieda, S.; Shin, K.; Nigrovic, P.A.; Seki, K.; Lee, R.T.; Stevens, R.L.; Lee, D.M. Synovial fibroblasts promote the expression and granule accumulation of tryptase via interleukin-33 and its receptor ST-2 (IL1RL1) (2010), J. Biol. Chem., 285, 21478-21486.
Organisms: Mus musculus
Substrates and products: D-phenylalanyl-pipecolyl-L-arginine-4-nitroanilide + H2O -> D-phenylalanyl-pipecolyl-L-arginine + 4-nitroaniline
Expression: down-regulated (mast cells from IL1RL1-null mice exhibit a marked reduction in MCP-6 expression); up-regulated (mast cells lacking IL1RL1 exhibit defective fibroblast-driven tryptase accumulation)
Localisation: cytoplasmic vesicle
Source tissue: mast cell
Names used: mast cell protease-6; Mast cell tryptase; MC protease-6; MCP-6; tryptase-beta

Schiemann, F.; Brandt, E.; Gross, R.; Lindner, B.; Mittelstaedt, J.; Sommerhoff, C.P.; Schulmistrat, J.; Petersen, F. The cathelicidin LL-37 activates human mast cells and is degraded by mast cell tryptase: counter-regulation by CXCL4 (2009), J. Immunol., 183, 2223-2231.
Organisms: Homo sapiens
Substrates and products: benzoyl-L-Phe-L-Val-L-Arg-4-nitroanilide + H2O -> benzoyl-L-Phe-L-Val-L-Arg + 4-nitroaniline; LL-37 + H2O -> LL-37 fragments (the platelet-derived chemokine CXCL4 protects LL-37 from cleavage by beta-tryptase); tosyl-Gly-L-Pro-L-Arg-7-amido-4-methylcoumarin + H2O -> tosyl-Gly-L-Pro-L-Arg + 7-amino-4-methylcoumarin
Inhibitors (-): CXCL4 does not act as a direct beta-tryptase inhibitor, but destabilizes active tetrameric enzyme by antagonizing the heparin component required for the integrity of the tetramer
Source tissue: mast cell
Subunits: tetramer
Cloning: expressed in Pichia pastoris
Names used: beta-tryptase; Mast cell tryptase

Ugajin, T.; Kojima, T.; Mukai, K.; Obata, K.; Kawano, Y.; Minegishi, Y.; Eishi, Y.; Yokozeki, H.; Karasuyama, H. Basophils preferentially express mouse mast cell protease 11 among the mast cell tryptase family in contrast to mast cells (2009), J. Leukoc. Biol., 86, 1417-1425.
Organisms: Mus musculus
Source tissue: basophil (basophils preferentially express mast cell protease 11 among the mast cell tryptase family, basophils rather than mast cells are the major source of mast cell protease-11); BMMC cell; mast cell (mast cell protease-11 is highly expressed by primary basophils and to a much lesser extent, by some mast cells); peritoneum
Names used: mast cell protease 11; Mast cell tryptase; MCP-11

Thongyoo, P.; Bonomelli, C.; Leatherbarrow, R.J.; Tate, E.W. Potent inhibitors of beta-tryptase and human leukocyte elastase based on the MCoTI-II scaffold (2009), J. Med. Chem., 52, 6197-6200.
Organisms: Homo sapiens
Inhibitors (-): ck-MCoEeTI; MCoEeTI; MCoEeTI[K10R]; MCoTI-I; MCoTI-II; MCoTI-II-DELTA[DG]; MCoTI-II-DELTA[GSDGV]; MCoTI-II-DELTA[SDGGV]; MCoTI-II-DELTA[SDGG]; MCoTI-II-DELTA[SDGG][K10R]; MCoTI-II[K10A]; MCoTI-II[K10F]; MCoTI-II[K10Q]; MCoTI-II[K10R]; MCoTI-II[K10V]; MCoTI-II[K10V]-[I11P]; MCoTI-II[PKI]-[AVP]
Ki: 0.000009 mM for MCoTI-II-DELTA[SDGG]; 0.00001 mM for MCoTI-II-DELTA[SDGG][K10R]; 0.000028 mM for MCoEeTI[K10R]; 0.000033 mM for MCoEeTI; 0.00011 mM for ck-MCoEeTI; 0.0006 mM for MCoTI-II; 0.0006 mM for MCoTI-II-DELTA[DG]; 0.0016 mM for MCoTI-I; 0.002 mM for MCoTI-II-DELTA[GSDGV] (Ki above 0.002 mM); 0.003 mM for MCoTI-II-DELTA[SDGGV] (Ki above 0.003 mM); 0.05 mM for MCoTI-II[K10F] (IC50 above 0.05 mM); 0.05 mM for MCoTI-II[K10Q] (IC50 above 0.05 mM); 0.05 mM for MCoTI-II[K10A] (IC50 above 0.05 mM); 0.05 mM for MCoTI-II[K10V] (IC50 above 0.05 mM); 0.05 mM for MCoTI-II[PKI]-[AVP] (IC50 above 0.05 mM); 0.05 mM for MCoTI-II[K10V]-[I11P] (IC50 above 0.05 mM); 0.085 mM for MCoTI-II[K10R]
Names used: beta-tryptase

Sommerhoff, C.P.; Avrutina, O.; Schmoldt, H.U.; Gabrijelcic-Geiger, D.; Diederichsen, U.; Kolmar, H. Engineered cystine knot miniproteins as potent inhibitors of human mast cell tryptase beta (2010), J. Mol. Biol., 395, 167-175.
Organisms: Homo sapiens
Inhibitors (-): MCoTI-II
Subunits: tetramer
Names used: mast cell tryptase beta

Carson, H.J.; Cook, B.A. Mast cell tryptase in a case of anaphylaxis due to repeat antibiotic exposure (2009), Leg. Med., 11, 234-236.
Organisms: Homo sapiens
Expression: up-regulated (elevated postmortem mast cell tryptase level indicate anaphylaxis)
Source tissue: serum
Application: medicine (mast cell tryptase can be an indicator of type I hypersensitivity reaction and thus may serve as a surrogate marker of anaphylaxis)
Names used: Mast cell tryptase

Xiang, M.; Gu, Y.; Zhao, F.; Lu, H.; Chen, S.; Yin, L. Mast cell tryptase promotes breast cancer migration and invasion (2010), Oncol. Rep., 23, 615-619.
Organisms: Homo sapiens
Natural substrates and products: pro-matrix metalloproteinase-2 + H2O -> matrix metalloproteinase-2 + ?
Function: physiological function (tryptase promotes the invasion and migration of breast cancer cells along with activation of matrix metalloproteinase-2. Tryptase does not affect the proliferation of the cells. Tryptase promotes breast cancer migration and invasion)
Expression: up-regulated (increased tryptase is associated with higher tumor grade and more lymph node metastasis in breast cancer tissue)
Source tissue: breast cancer cell (significantly more tryptase in peritumoral tissue than in normal breast tissue); MDA-MB-231 cell
Names used: Mast cell tryptase

Neri, M.; DErrico, S.; Fiore, C.; Pomara, C.; Rabozzi, R.; Riezzo, I.; Turillazzi, E.; Greco, P.; Fineschi, V. Stillborn or liveborn? Comparing umbilical cord immunohistochemical expression of vitality markers (tryptase, alpha1-antichymotrypsin and CD68) by quantitative analysis and confocal laser scanning microscopy (2009), Pathol. Res. Pract., 205, 534-541.
Organisms: Homo sapiens
Expression: up-regulated (morphometric analysis shows a significantly higher positivity for tryptase in the cords of liveborn fetuses than in those of stillborn fetuses)
Source tissue: mast cell; umbilical cord

Noyan, T.; Kolusari, A.; Kamaci, M. Serum mast cell tryptase, eosinophil cationic protein, endothelin-1 and cytokine levels in preeclampsia and healthy pregnancy (2009), Turk. J. Biochem., 34, 19-24.
Organisms: Homo sapiens
Expression: down-regulated (mast cell tryptase level is significantly lower in pregnant women with preeclampsia and healthy pregnant women than in healthy non-pregnant women)
Source tissue: blood
Names used: Mast cell tryptase; MCT

Wich, P.; Schmuck, C. Reversible and noncompetitive inhibition of Œ?-tryptase by protein surface binding of tetravalent peptide ligands identified from a combinatorial split-mix library (2010), Angew. Chem. Int. Ed. Engl., 49, 4113-4116.
Organisms: Homo sapiens
Substrates and products: Tos-Gly-Pro-Arg-7-amido-4-methylcoumarin + H2O -> Tos-Gly-Pro-Arg + 7-amino-4-methylcoumarin
Inhibitors (-): (Arg-Trp-Lys-Gly)4(Lys)2Lys-NH2 (noncompetitive); (Lys-Lys-Phe-Gly)4(Lys)2Lys-NH2 (noncompetitive); 4-aminobenzamidine; Arg-Trp-Lys-Gly-NH2 (noncompetitive); Lys-Lys-Phe-Gly-NH2 (noncompetitive)
Ki: 0.00017 mM for (Arg-Trp-Lys-Gly)4(Lys)2Lys-NH2 (22°C, pH not specified in the publication); 0.000323 mM for (Lys-Lys-Phe-Gly)4(Lys)2Lys-NH2 (22°C, pH not specified in the publication); 0.00063 mM for (Lys-Lys-Phe-Gly)4(Lys)2Lys-NH2 (22°C, pH not specified in the publication); 0.05697 mM for 4-aminobenzamidine (22°C, pH not specified in the publication); 0.3058 mM for Arg-Trp-Lys-Gly-NH2 (22°C, pH not specified in the publication); 0.4717 mM for Lys-Lys-Phe-Gly-NH2 (22°C, pH not specified in the publication)
Source tissue: lung
Subunits: homotetramer
Cloning: lung beta-tryptase, commercial preparation
Purification: commercial preparation
Names used: beta-tryptase

Santos, P.P.; Nonaka, C.F.; Pinto, L.P.; de Souza, L.B. Immunohistochemical expression of mast cell tryptase in giant cell fibroma and inflammatory fibrous hyperplasia of the oral mucosa (2011), Arch. Oral Biol., 56, 231-237.
Organisms: Homo sapiens
Source tissue: mast cell; oral mucosa
Names used: tryptase

Yamagishi, H.; Mochizuki, Y.; Hamakubo, T.; Obata, K.; Ugajin, T.; Sato, S.; Kawano, Y.; Minegishi, Y.; Karasuyama, H. Basophil-derived mouse mast cell protease 11 induces microvascular leakage and tissue edema in a mast cell-independent manner (2011), Biochem. Biophys. Res. Commun., 415, 709-713.
Organisms: Mus musculus
Substrates and products: tosyl-Gly-Pro-Lys-4-nitroanilide + H2O -> tosyl-Gly-Pro-Lys + 4-nitroaniline
Specific activity: 0.000000055 µmol/min/mg (substrate tosyl-Gly-Pro-Lys-4-nitroanilide, pH not specified in the publication, temperature not specified in the publication)
Function: physiological function (can induce microvascular leakage via prostaglandins in a mast cell-independent manner and may contribute to the development of basophil-mediated inflammatory responses)
Source tissue: basophil
Post-translational modification: glycoprotein
Variants: S200A (part of catalytic triad, inactive)
Cloning: version with Flag peptide and enterokinase-cleavage site expressed in Sf9 insect cells
Purification: immunoprecipitation (anti-FLAG M2 agarose), enterokinase cleavage
Names used: mast cell protease 11 (member of tryptase family)

Janke, D.; Sommerhoff, C.P.; Schaschke, N. The arginine mimicking beta-amino acid beta3hPhe(3-H2N-CH2) as S1 ligand in cyclotheonamide-based beta-tryptase inhibitors (2011), Bioorg. Med. Chem., 19, 7236-7243.
Organisms: Homo sapiens
Inhibitors (-): c[-Pro-beta3hArg(3-H2N-CH2)-D-allo-Ile-vTyr-NH-CH2-CH(NHAc)-CO-]; c[-Pro-beta3hArg(3-H2N-CH2)-D-allo-Ile-vTyr-NH-CH2-CH(NHCO-(CH2)5-NH2)-CO-]; c[-Pro-beta3hPhe(3-H2N-CH2)-D-allo-Ile-vTyr-NH-CH2-CH(NHCO-(CH2)5-NH2)-CO-]; c[-Pro-beta3Lys(3-H2N-CH2)-D-allo-Ile-vTyr-NH-CH2-CH(NHAc)-CO-]
Ki: 0.000007 mM for c[-Pro-beta3hArg(3-H2N-CH2)-D-allo-Ile-vTyr-NH-CH2-CH(NHCO-(CH2)5-NH2)-CO-] (pH not specified in the publication, temperature not specified in the publication); 0.000025 mM for c[-Pro-beta3hPhe(3-H2N-CH2)-D-allo-Ile-vTyr-NH-CH2-CH(NHCO-(CH2)5-NH2)-CO-] (pH not specified in the publication, temperature not specified in the publication); 0.04 mM for c[-Pro-beta3hArg(3-H2N-CH2)-D-allo-Ile-vTyr-NH-CH2-CH(NHAc)-CO-] (pH not specified in the publication, temperature not specified in the publication); 0.38 mM for c[-Pro-beta3Lys(3-H2N-CH2)-D-allo-Ile-vTyr-NH-CH2-CH(NHAc)-CO-] (pH not specified in the publication, temperature not specified in the publication)
Source tissue: mast cell
Names used: beta-tryptase

Ribatti, D.; Ranieri, G.; Nico, B.; Benagiano, V.; Crivellato, E. Tryptase and chymase are angiogenic in vivo in the chorioallantoic membrane assay (2011), Int. J. Dev. Biol., 55, 99-102.
Organisms: Homo sapiens
Function: physiological function (angiogenic activity (shown in a chick embryo chorioallantoic membrane in vivo assay))
Source tissue: mast cell
Cloning: commercial preparation
Purification: commercial preparation
Names used: tryptase

Spinnler, K.; Froehlich, T.; Arnold, G.J.; Kunz, L.; Mayerhofer, A. Human tryptase cleaves pro-nerve growth factor (pro-NGF): hints of local, mast cell-dependent regulation of NGF/pro-NGF action (2011), J. Biol. Chem., 286, 31707-31713.
Organisms: Homo sapiens
Natural substrates and products: pro-nerve growth factor + H2O -> mature nerve growth factor and smaller fragments analyzed by MS/MS
Substrates and products: pro-nerve growth factor + H2O -> mature nerve growth factor and smaller fragments analyzed by MS/MS
Source tissue: mast cell
Cloning: skin beta-tryptase, commercial preparation
Purification: commercial preparation
Names used: beta-tryptase

Murray, D.; McLarty-Williams, J.; Nagalla, K.; Janicki, J. Tryptase activates isolated adult cardiac fibroblasts via protease activated receptor-2 (PAR-2) (2011), J. Cell Commun. Signal., 6, 45-51.
Organisms: Homo sapiens
Function: physiological function (activates isolated adult cardiac fibroblasts (Mus musculus) via protease activated receptor-2 (PAR-2))
Source tissue: mast cell
Cloning: commercial preparation
Purification: commercial preparation
Names used: tryptase

Yang, X.P.; Li, Y.; Wang, Y.; Wang, Y.; Wang, P. beta-Tryptase up-regulates vascular endothelial growth factor expression via proteinase-activated receptor-2 and mitogen-activated protein kinase pathways in bone marrow stromal cells in acute myeloid leukemia (2010), Leuk. Lymphoma, 51, 1550-1558.
Organisms: Homo sapiens
Function: physiological function (up-regulates vascular endothelial growth factor production in acute myeloid leukemia bone marrow stromal cells via the proteinase-activated receptor-2, ERK1/2, and p38MAPK signaling pathways)
Cloning: commercial preparation
Purification: commercial preparation
Names used: beta-tryptase

Hamilton, M.J.; Sinnamon, M.J.; Lyng, G.D.; Glickman, J.N.; Wang, X.; Xing, W.; Krilis, S.A.; Blumberg, R.S.; Adachi, R.; Lee, D.M.; Stevens, R.L. Essential role for mast cell tryptase in acute experimental colitis (2011), Proc. Natl. Acad. Sci. USA, 108, 290-295.
Organisms: Mus musculus
Function: physiological function (an essential mast cell-restricted mediator in chemically induced colitis, acts upstream of many of the factors implicated in inflammatory bowel disease)
Source tissue: mast cell
Names used: mouse mast cell protease-6; tryptase

Zhang, X.; Zheng, H.; Ma, W.; Wang, F.; Zeng, X.; Liu, C.; He, S. Tryptase enzyme activity is correlated with severity of chronic obstructive pulmonary disease (2011), Tohoku J. Exp. Med., 224, 179-187.
Organisms: Homo sapiens
Substrates and products: N-benzoyl-DL-Arg-p-nitroanilide + H2O -> N-benzoyl-DL-Arg + p-nitroaniline (measurements of tryptase activity in sputum of chronic obstructive pulmonary disease patiens)
Inhibitors (-): APC366
Cloning: lung beta-tryptase, commercial preparation
Purification: lung beta-tryptase, commercial preparation
Names used: beta-tryptase

Li, Q.; Jie, Y.; Wang, C.; Zhang, Y.; Guo, H.; Pan, Z. Tryptase compromises corneal epithelial barrier function (2014), Cell Biochem. Funct., 32, 183-187.
Organisms: Homo sapiens
Natural substrates and products: proteinase-activated receptor 2 + H2O -> ?
Function: physiological function (tryptase can increase the expression of matrix metalloproteinase 9 by activation of proteinase-activated receptor 2 in corneal epithelial cells and compromise the epithelial barrier)
Source tissue: corneal epithelial cell

Zhang, S.; Zeng, X.; Yang, H.; Hu, G.; He, S. Mast cell tryptase induces microglia activation via protease-activated receptor 2 signaling (2012), Cell. Physiol. Biochem., 29, 931-940.
Organisms: Rattus norvegicus
Natural substrates and products: pro-interleukin-6 + H2O -> interleukin-6 + ?; pro-nuclear factor-kappa B + H2O -> nuclear factor-kappa B + ?; pro-tissue necrosis factor + H2O -> tissue necrosis factor + ?; protease-activated receptor 2 + H2O -> fibrin + ?
Function: physiological function (mast cell tryptase induces microglia activation via protease-activated receptor 2-mitogen-activated protein kinase-nuclear factor kappa B signaling pathway, which will contribute to the development of microglia-mediated inflammation in brain)
Source tissue: mast cell
Names used: Mast cell tryptase

Matos, N.A.; Silva, J.F.; Matsui, T.C.; Damasceno, K.A.; Duarte, I.D.; Lemos, V.S.; Cassali, G.D.; Klein, A. Mast cell tryptase induces eosinophil recruitment in the pleural cavity of mice via proteinase-activated receptor 2 (2013), Inflammation, 36, 1260-1267.
Organisms: Mus musculus
Natural substrates and products: pro-proteinase-activated receptor 2 + H2O -> proteinase-activated receptor 2 + ?
Inhibitors (-): APC 366
Function: physiological function (mast cell tryptase induces eosinophil recruitment in the pleural cavity of mice via proteinase-activated receptor 2)
Names used: Mast cell tryptase; MC tryptase

Melo, F.R.; Vita, F.; Berent-Maoz, B.; Levi-Schaffer, F.; Zabucchi, G.; Pejler, G. Proteolytic histone modification by mast cell tryptase, a serglycin proteoglycan-dependent secretory granule protease (2014), J. Biol. Chem., 289, 7682-7690.
Organisms: Homo sapiens, Mus musculus
Natural substrates and products: histone 2B + H2O -> ? [Mus musculus]; histone 3 + H2O -> ? [Mus musculus]
Function: malfunction (tryptase deficiency results in defective proteolytic modification of core histones) [Mus musculus]
Expression: up-regulated (serum tryptase levels are positively associated with beekeeping activities, Hymenoptera venom allergy, age, and male sex) [Homo sapiens]
Localisation: cytosol (during the cell death process, tryptase relocalizes from granules into the cytosol and nucleus) [Mus musculus]; nucleus (during the cell death process, tryptase relocalizes from granules into the cytosol and nucleus) [Mus musculus]; secretory granule [Mus musculus]
Source tissue: mast cell [Mus musculus]; serum [Homo sapiens]
Subunits: x * 35000, SDS-PAGE [Mus musculus]
Molecular weight: 35000 Da (x * 35000, SDS-PAGE) [Mus musculus]
Application: medicine (increased tryptase concentrations are a risk marker for the severity of reactions to Hymenoptera stings or venom immunotherapy) [Homo sapiens]
Names used: mast cell protease 6 [Mus musculus]; Mast cell tryptase [Mus musculus, Homo sapiens]; MCP-6 [Mus musculus]

Wang, Y.; Zheng, Q.C.; Kong, C.P.; Tian, Y.; Zhan, J.; Zhang, J.L.; Zhang, H.X. Heparin makes differences: a molecular dynamics simulation study on the human betaII-tryptase monomer (2015), Mol. Biosyst., 11, 252-261.
Organisms: Homo sapiens
Inhibitors (-): 0GX
Stability: heparin stabilizes the beta-tryptase structure mainly through salt bridge interaction
Names used: betaII-tryptase; BTM

Jiang, Q.Q.; Bartsch, L.; Sicking, W.; Wich, P.R.; Heider, D.; Hoffmann, D.; Schmuck, C. A new approach to inhibit human beta-tryptase by protein surface binding of four-armed peptide ligands with two different sets of arms (2013), Org. Biomol. Chem., 11, 1631-1639.
Organisms: Homo sapiens
Substrates and products: tosyl-Gly-L-Pro-L-Arg-7-amido-4-methylcoumarin + H2O -> tosyl-Gly-L-Pro-L-Arg + 7-amino-4-methylcoumarin
Inhibitors (-): leech-derived tryptase inhibitor (nanomolar inhibitor); MCoTI-II derived miniprotein (nanomolar inhibitor)
Names used: beta-tryptase

Pereira, B.A.; Lister, N.L.; Hashimoto, K.; Teng, L.; Flandes-Iparraguirre, M.; Eder, A.; Sanchez-Herrero, A.; Niranjan, B.; Niranjan, B. Tissue engineered human prostate microtissues reveal key role of mast cell-derived tryptase in potentiating cancer-associated fibroblast (CAF)-induced morphometric transition in vitro (2019), Biomaterials, 197, 72-85 .
Organisms: Homo sapiens
Inhibitors (-): nafamostat mesylate
Function: physiological function (mast cell-derived tryptase potentiates cancer-associated fibroblast-induced morphology changes of prostate epithelia indirectly via the tumour microenvironment)
Source tissue: mast cell
Names used: mast cell-derived tryptase

de Souza Junior, D.A.; Santana, A.C.; da Silva, E.Z.; Oliver, C.; Jamur, M.C. The role of mast cell specific chymases and tryptases in tumor angiogenesis (2015), BioMed Res. Int., 2015, 142359 .
Organisms: Homo sapiens, Mus musculus
Natural substrates and products: fibrinogen + H2O -> fibrin + ? [Mus musculus, Homo sapiens]; plasminogen + H2O -> plasmin + ? [Mus musculus, Homo sapiens]; protease activated receptor-2 + H2O -> ? [Mus musculus, Homo sapiens]
Substrates and products: the enzyme cleaves preferentially after Lys/Arg residues [Mus musculus, Homo sapiens]
Function: physiological function (tryptase interacts directly with endothelial cells to induce angiogenesis) [Homo sapiens]; physiological function (tryptase interacts directly with endothelial cells to induce angiogenesis. Tryptase affects angiogenesis in myocardial microvascular endothelial cells via angiopoietin-2/Tie-2) [Mus musculus]
Expression: up-regulated (tryptase (MCP-6 and MCP-7) expression and activity are increased during progression of skin tumors in mice) [Mus musculus]
Source tissue: mast cell [Mus musculus, Homo sapiens]
Subunits: tetramer [Mus musculus, Homo sapiens]
Names used: alpha-tryptase (major circulating isoform) [Homo sapiens]; beta-tryptase (major type stored in secretory granules) [Homo sapiens]; mast cell specific tryptase [Mus musculus, Homo sapiens]; MCP-6 [Mus musculus]; MCP-7 [Mus musculus]; Mcpt6 [Mus musculus]; TPSAB1 [Mus musculus, Homo sapiens]; TPSB2 [Homo sapiens]

Ribatti, D.; Ranieri, G. Tryptase, a novel angiogenic factor stored in mast cell granules (2015), Exp. Cell Res., 332, 157-162 .
Organisms: Homo sapiens
Natural substrates and products: fibrinogen + H2O -> fibrin + ?; Fibronectin + H2O -> ?; pro-matrix metalloproteinase-9 + H2O -> matrix metalloproteinase-9 + ?; Type IV collagen + H2O -> ?; urokinase plasminogen activator + H2O -> ?
Inhibitors (-): gabexate mesilate; nafamostat mesilate
Function: physiological function (the enzyme is involved in angiogenesis after its release from activated mast cell granules. The enzyme is released with histamine from human skin mast cells in acute and chronic in vivo responses to allergens. The enzyme is a potent activator of fibroblast migration and proliferation, and collagen synthesis, stimulating tissue repair in wound healing and fibrosis. The enzyme tryptase plays an important role in host defense, linking adaptive and innate immunity)
Localisation: secretory granule
Source tissue: mast cell
Subunits: tetramer
Molecular weight: 134000 Da (gel filtration)
Names used: alpha-tryptase (isoform); beta-tryptase (main isoform); delta-tryptase (isoform); gamma-tryptase (isoform)

Atiakshin, D.; Buchwalow, I.; Samoilova, V.; Tiemann, M. Tryptase as a polyfunctional component of mast cells (2018), Histochem. Cell Biol., 149, 461-477 .
Organisms: Homo sapiens
Natural substrates and products: Fibrinogen + H2O -> ?; kininogen + H2O -> ?; pro-matrix metalloproteinase-1 + H2O -> matrix metalloproteinase-1 + ?; pro-matrix metalloproteinase-13 + H2O -> matrix metalloproteinase-13 + ?; pro-matrix metalloproteinase-3 + H2O -> matrix metalloproteinase-3 + ?; pro-matrix metalloproteinase-9 + H2O -> matrix metalloproteinase-9 + ?
Function: physiological function (the enzyme is involved in the pathogenesis of various diseases, including cardio-vascular, respiratory, digestive, reproductive, and nervous system disorders, such as multiple sclerosis and autoimmune encephalomyelitis, as well as diseases of the musculoskeletal system, skin disorders, sepsis, sudden infant death syndrome, and others. The enzyme also participates in angiogenesis, fibrous and amorphous component degradation of the extracellular matrix of the connective tissue and growth factor release. The enzyme boosts wound healing and tumour deposition. The enzyme has the ability to stimulate cultivated vascular endothelial cells to form provascular tubules)
Localisation: cytoplasm; secretory granule
Source tissue: mast cell
Subunits: tetramer
Names used: alpha-tryptase (isoform); beta-tryptase (main isoform); delta-tryptase (isoform); gamma-tryptase (isoform)

Wongrattanakamon, P.; Ampasavate, C.; Sirithunyalug, B.; Jiranusornkul, S. An integrated molecular modeling approach for the tryptase monomer-curcuminoid recognition analysis conformational and bioenergetic features (2018), J. Bioenerg. Biomembr., 50, 447-459 .
Organisms: Homo sapiens
Protein: TPSAB1 (Q15661)
Natural substrates and products: fibrinogen + H2O -> fibrin + ?
Substrates and products: N-benzoyl-DL-Arg-4-nitroanilide + H2O -> N-benzoyl-DL-Arg + 4-nitroaniline
Inhibitors (-): alpha-turmerone; APC-366; beta-turmerone; bisdemethoxycurcumin; curcumin; curcumin enol; curcumin glucuronide; curcumin sulfate; cyclocurcumin; demethoxycurcumin; dihydrocurcumin; hexahydrocurcumin; octahydrocurcumin; tetrahydrocurcumin
Localisation: secretory granule
Source tissue: mast cell

Maun, H.R.; Liu, P.S.; Franke, Y.; Eigenbrot, C.; Forrest, W.F.; Schwartz, L.B.; Lazarus, R.A. Dual functionality of beta-tryptase protomers as both proteases and cofactors in the active tetramer (2018), J. Biol. Chem., 293, 9614-9628 .
Organisms: Homo sapiens
Protein: TPSAB1 (Q15661)
Substrates and products: S-2288 + H2O -> D-Ile-L-Pro-L-Arg + 4-nitroaniline
Activators (+): heparin (heparin both stabilizes the tetramer and allosterically conditions the active site)
Inhibitors (-): Glu-Gly-Arg chloromethyl ketone; aprotinin only inhibits monomeric beta-tryptase mutant
KM: 0.32 mM for S-2288 (mutant enzyme Y75C, at pH 6.8 and 25°C); 0.47 mM for S-2288 (wild type enzyme, at pH 6.8 and 25°C); 0.82 mM for S-2288 (mutant enzyme I99C, at pH 6.8 and 25°C); 1 mM for S-2288 (mutant enzyme I99C/Y75A/Y37bA, at pH 6.8 and 25°C); 1.6 mM for S-2288 (mutant enzyme I99C*/Y75A/Y37bA, at pH 6.8 and 25°C)
kcat: 5.8 s-1 for S-2288 (mutant enzyme I99C/Y75A/Y37bA, at pH 6.8 and 25°C); 6.7 s-1 for S-2288 (mutant enzyme I99C*/Y75A/Y37bA, at pH 6.8 and 25°C); 37 s-1 for S-2288 (mutant enzyme Y75C, at pH 6.8 and 25°C); 50 s-1 for S-2288 (mutant enzyme I99C, at pH 6.8 and 25°C); 87 s-1 for S-2288 (wild type enzyme, at pH 6.8 and 25°C)
kcat/KM: 4 mM-1 s-1 for S-2288 (mutant enzyme I99C*/Y75A/Y37bA, at pH 6.8 and 25°C); 6 mM-1 s-1 for S-2288 (mutant enzyme I99C/Y75A/Y37bA, at pH 6.8 and 25°C); 61 mM-1 s-1 for S-2288 (mutant enzyme I99C, at pH 6.8 and 25°C); 120 mM-1 s-1 for S-2288 (mutant enzyme Y75C, at pH 6.8 and 25°C); 180 mM-1 s-1 for S-2288 (wild type enzyme, at pH 6.8 and 25°C)
Function: physiological function (the enzyme is an important mediator of the allergic inflammatory responses in asthma)
Source tissue: mast cell
Variants: I16G (the inactive mutant cannot tetramerize); I99C (the mutant shows 33% of wild type activity); I99C*/Y75A/Y37bA (the monomeric mutant (where C* is cysteinylated Cys-99) cannot form a dimer or tetramer, yet it is active (2.9% of wild type activity) but only in the presence of heparin); I99C/Y75A/Y37bA (the dimeric mutant shows 2.1% of wild type activity); S195A (the mutant is catalytically incompetent in its protease form); Y75C (the mutant shows 63% of wild type activity)
Subunits: tetramer
Molecular weight: 147000 Da (enzyme in complex with murine B12 Fab, gel filtration)
Crystal structure: mutant I99C, vapor diffusion method
Cloning: expressed in baculovirus-infected Trichoplusia ni insect cells
Purification: Ni-NTA column chromatography and S200 gel filtration
Names used: beta-tryptase (isoform); betaI-tryptase